MNXR193459: cyclohex-1-ene-1-carbonyl-CoA dehydrogenase

Reaction: benzoyl-CoA (MNXM1363941) + a reduced electron-transfer flavoprotein (MNXM2229) = cyclohexa-1,5-diene-1-carbonyl-CoA (MNXM1657) + an oxidized electron-transfer flavoprotein (MNXM53428)
Not balanced or not checked.
EC numbers: 1.3.8.10 (cyclohex-1-ene-1-carbonyl-CoA dehydrogenase)

The same reaction in each source database:
- MetaCyc RXN-21842: cyclohex-1,5-diene-1-carbonyl-CoA + an oxidized electron-transfer flavoprotein + H+ => benzoyl-CoA + a reduced electron-transfer flavoprotein
